Possible Homo sapiens genes, matched automatically to the figure's text: CERK, PLA2G2F, APOB, APOA5, PLA2G6, LIPE, PLA2G4A, SPHK1, PLA2G10, SMPD1, MYD88, PEMT, SGMS2, CD36, SGMS1, PEBP1, PLA2G3, PLA2G5, IL1B, PLA2G1B, PLA2G2A, APOE, PLA2G12B, PIGS, PLA2G4B, SMPD3, B3GAT1, KLRB1, SMPD2

Caption: Network visualization analysis of “potential lipid markers-lipoproteins-TLR4/MyD88 signaling pathways” for anti-inflammatory effects of HLJDD. Red area: differentially expressed species of lipid markers; Blue area: corresponding lipoproteins of lipid markers; Yellow area: cytokines and proteins of the TLR4/MyD88 signaling pathways.
Paper: Anti-inflammatory and Regulatory Effects of Huanglian Jiedu Decoction on Lipid Homeostasis and the TLR4/MyD88 Signaling Pathway in LPS-Induced Zebrafish. Junyi Zhou, et al. Front Physiol. 2019;10:1241. PMC6775191, F8
Pathway figure: Network visualization analysis of “potential lipid markers-lipoproteins-TLR4/MyD88 signaling pathways” for anti-inflammatory effects of HLJDD
